Critical modulators involved in TDE biogenesis and secretion
Targeted inhibition of tumor-derived exosomes as a novel therapeutic option for cancer. Ye Li, et al. Exp Mol Med. 2022 Sep;54(9):1379-1389. PMC9534887, F2

The biogenesis of TDEs begins with early endosomes budding inward to form the MVB, which depends on ESCRT complexes or through the ESCRT-independent pathway based on nSMase2. Subsequently, MVBs fuse with lysosomes for degradation or are docked to the cell periphery with the favor of Rab GTPases for secretion. Finally, SNARE complexes drive membrane fusion for TDE release.

Automatic matches of the figure's words to Homo sapiens gene names (unchecked): TSG101
